Possible Homo sapiens genes, matched automatically to the figure's text: CD36, ACE2, WNT3A, FGF7, TRIB1, FOSB, THRSP, IGF1, SLC25A25, KLF6, SCD, ME1, NR4A1, PKLR, RASD1

Caption: We used Ingenuity Pathway Analysis, gene function feature to define pathologic processes in our non-alcoholic steatohepatitis analysis. This Figure highlights the adipogenic changes in hepatocytes from non-alcoholic steatohepatitis patients. Prediction legend illustrates relations of molecules and Figure generated using Ingenuity Pathway Analysis.
Paper: Transcriptome changes in stages of non-alcoholic fatty liver disease. Jihad Aljabban, et al. World J Hepatol. 2022 Jul 27;14(7):1382-1397. PMC9376779, F1
Pathway figure: Transcriptome changes in stages of non-alcoholic fatty liver disease
